PATE4 (Homo sapiens): relations recorded in Comparative Toxicogenomics Database

PATE4 is affected by benzo[a]pyrene [PMID 27901495]; cadmium atom [PMID 35301059]; pentanal [PMID 26079696].